taxadiene 5alpha-hydroxylase
KEGG ortholog K14039
EC: 1.14.14.176

[Reactions catalysed]
  Taxa-4(5),11(12)-diene + [Reduced NADPH---hemoprotein reductase] + Oxygen <=> Taxa-4(20),11(12)-dien-5alpha-ol + [Oxidized NADPH---hemoprotein reductase] + H2O (R06306)

[Pathways]
  Diterpenoid biosynthesis (map00904)
  Metabolic pathways (map01100)
  Biosynthesis of secondary metabolites (map01110)

[Functional classification]
  Enzymes > 1. Oxidoreductases > 1.14  Acting on paired donors, with incorporation or reduction of molecular oxygen > 1.14.14  With reduced flavin or flavoprotein as one donor, and incorporation of one atom of oxygen into the other donor > 1.14.14.176  taxadiene 5alpha-hydroxylase

[Cross-references]
  GO: 0050604

[References]
  Jennewein S et al. Cytochrome p450 taxadiene 5alpha-hydroxylase, a mechanistically unusual monooxygenase catalyzing the first oxygenation step of taxol biosynthesis. Chem Biol 11:379-87 (2004) doi:10.1016/j.chembiol.2004.02.022
  Hefner J et al. Cytochrome P450-catalyzed hydroxylation of taxa-4(5),11(12)-diene to taxa-4(20),11(12)-dien-5alpha-ol: the first oxygenation step in taxol biosynthesis. Chem Biol 3:479-89 (1996) PMID:8807878
